fumonisin biosynthetic gene cluster (FunBGCs FBGC00064)

Organism: Fusarium oxysporum FRC O-1890
Core enzymes: HR-PKS

Genes, in cluster order
- fum21 (ACB12566.1): transcription factor Fum21
- fum1 (ACB12550.1): polyketide synthase Fum1
- fum6 (ACB12553.1): bifunctional cytochrome P450/NADPH-P450 reductase Fum6
- fum7 (ACB12554.1): dehydrogenase Fum7
- fum8 (ACB12555.1): aminotransferase Fum8
- fum3 (ACB12552.1): 2OG-Fe(II)-dependent dioxygenase Fum3
- fum10 (ACB12556.1): CoA ligase Fum10
- fum11 (ACB12557.1): tricarboxylate transporter Fum11
- fum2 (ACB12551.1): cytochrome P450 monooxygenase Fum2
- fum13 (ACB12558.1): short-chain dehydrogenase/reductase Fum13
- fum14 (ACB12559.1): nonribosomal peptide synthetase Fum14
- fum15 (ACB12560.1): cytochrome P450 monooxygenase Fum15
- fum16 (ACB12561.1): CoA ligase Fum16
- fum17 (ACB12562.1): sphingosine N-acyltransferase Fum17
- fum18 (ACB12563.1): sphingosine N-acyltransferase Fum18
- fum19 (ACB12564.1): ABC transporter Fum19
- cpm1 (ACB12565.1): cytochrome P450 monooxygenase Cpm1

References: PMID 18375156, doi:10.1016/j.fgb.2008.02.004